Ortholog: VPS10 domain-containing receptor SorCS2
KEGG ortholog K27082
Symbol: SORC2

[Functional classification]
* KEGG Orthology (KO) > Brite Hierarchies > Protein families: genetic information processing > Membrane trafficking
* Membrane trafficking > Protein recycling > Others > Others

[Genes in model organisms]
* Homo sapiens (human): SORCS2
* Mus musculus (house mouse): Sorcs2
* Rattus norvegicus (rat): Sorcs2
* Danio rerio (zebrafish): sorcs2

[Cross-references]
* TC: 9.A.63.1

[References]
* Glerup S et al. SorCS2 regulates dopaminergic wiring and is processed into an apoptotic two-chain receptor in peripheral glia. Neuron 82:1074-87 (2014) doi:10.1016/j.neuron.2014.04.022
